The biosynthetic pathway leading to paclitaxel
Jasmonate-responsive expression of paclitaxel biosynthesis genes in Taxus cuspidata cultured cells is negatively regulated by the bHLH transcription factors TcJAMYC1, TcJAMYC2, and TcJAMYC4. Sangram K. Lenka, et al. Front Plant Sci. 2015;6:115. PMC4341510, Figure 1

The biosynthetic pathway leading to paclitaxel. GGPP is synthesized by geranylgeranyl diphosphate synthase (GGPPS). GGPP is then converted to taxadiene by taxadiene synthase (TASY) (Wildung and Croteau, ) and then to taxadien-5α-ol by taxadien-5α-ol hydroxylase (T5α H) (Jennewein et al., ). Several steps leading from the diol intermediate to functionalized taxanes, including the formation of the oxetane ring, are unknown. Taxane 2α-O-benzoyltransferase (DBBT) (Walker and Croteau, ) produces 10-deacetylbaccatin III (10-DAB). 10-DAB is then converted to baccatin III by 10-deacetylbaccatin III-10-O-acetyltransferase (DBAT) (Walker and Croteau, ). Baccatin III: 3-amino, 3-phenylpropanoyltransferase (BAPT) ligates the side chain [derived from phenylalanine via phenylalanine aminomutase (PAM) (Jennewein et al., )] to produce 3′-N-debenzoyl-2-deoxypaclitaxel (Walker et al., ). An unknown P450-mediated hydroxylation of the side chain forms 3′-N-debenzoyl paclitaxel. 3′-N-debenzoyl-2-deoxypaclitaxel-N-benzoyltransferase (DBTNBT) then produces paclitaxel by benzoylation of the side chain (Walker et al., ).
